Curated chemical-gene interactions, Comparative Toxicogenomics Database (part 13 of 18)
Organism: Homo sapiens

- epigallocatechin gallate affects the reaction [the compound affects cellular metabolic process], in A549 Cells (PMID 35218280)
- FOXO3 protein affects the reaction [the compound results in decreased cellular metabolic process], in Myocytes, Cardiac, Cells, Cultured (PMID 39427782)
- GATA2 protein affects the reaction [the compound results in decreased cellular metabolic process], in Myocytes, Cardiac, Cells, Cultured (PMID 39427782)
- [ginsenoside Rg1 co-treated with the compound] affects cellular metabolic process, in Breast, Epithelial Cells, Cell Line (PMID 34783124)
- ginsenoside Rg1 promotes the reaction [the compound results in decreased cellular metabolic process], in Breast, Cell Line, Tumor (PMID 34783124)
- [ginsenoside Rg1 results in increased susceptibility to the compound] which results in decreased cellular metabolic process, in Breast, Cell Line, Tumor (PMID 34783124)
- [GSK 1363089 inhibits the reaction [ABCB1 protein results in decreased susceptibility to the compound]] which results in decreased cellular metabolic process, in Uterus, Cell Line, Tumor (PMID 38367674)
- H2AX protein inhibits the reaction [the compound results in decreased cellular metabolic process], in Breast, Cell Line, Tumor (PMID 30769864)
- HSPA9 protein affects the reaction [[27-hydroxycholesterol results in decreased susceptibility to the compound] inhibits the reaction [the compound results in decreased cellular metabolic process]], in Hep G2 Cells (PMID 33880675)
- IKBKG protein affects the reaction [the compound results in decreased cellular metabolic process], in Breast, Cell Line, Tumor (PMID 32024692)
- Ivermectin promotes the reaction [the compound results in decreased cellular metabolic process], in Bone and Bones, Cell Line, Tumor (PMID 36503300)
- lercanidipine promotes the reaction [the compound results in decreased cellular metabolic process], in Stomach, Cell Line, Tumor (PMID 33771646)
- [LINC-ROR affects the susceptibility to the compound] which affects cellular metabolic process, in Hepatocytes, Cell Line, Tumor (PMID 36576707)
- LINC-ROR inhibits the reaction [the compound results in decreased cellular metabolic process], in Hep G2 Cells (PMID 36576707)
- LINC-ROR inhibits the reaction [the compound results in decreased cellular metabolic process], in Hepatocytes, Cell Line, Tumor (PMID 36576707)
- Loperamide promotes the reaction [the compound results in decreased cellular metabolic process], in Breast, Cell Line, Tumor (PMID 34719826)
- [Loperamide results in increased susceptibility to the compound] which results in decreased cellular metabolic process, in Breast, Cell Line, Tumor (PMID 34719826)
- MAF1 protein affects the reaction [CUL2 protein affects the reaction [the compound results in decreased cellular metabolic process]], in Hep G2 Cells (PMID 31645432)
- MAF1 protein affects the reaction [the compound results in decreased cellular metabolic process], in Hep G2 Cells (PMID 31645432)
- Oxygen affects the reaction [the compound results in decreased cellular metabolic process], in Jurkat Cells (PMID 28392768)
- PARP3 protein mutant form promotes the reaction [the compound results in decreased cellular metabolic process], in MDA-MB-231 Cells (PMID 38830565)
- [PARP3 protein mutant form results in increased susceptibility to the compound] which results in decreased cellular metabolic process, in MDA-MB-231 Cells (PMID 38830565)
- piperlongumine promotes the reaction [the compound results in decreased cellular metabolic process], in Bone and Bones, Cell Line, Tumor (PMID 35085581)
- [piperlongumine results in increased susceptibility to the compound] which results in decreased cellular metabolic process, in Bone and Bones, Cell Line, Tumor (PMID 35085581)
- [POLH protein affects the susceptibility to the compound] which affects cellular metabolic process, in HCT116 Cells (PMID 36634904)
- polyphyllin VII promotes the reaction [the compound results in decreased cellular metabolic process], in MCF-7 Cells (PMID 26701723)
- [polyphyllin VII results in increased susceptibility to the compound] which results in decreased cellular metabolic process, in MCF-7 Cells (PMID 26701723)
- PRKAR2B protein inhibits the reaction [TDRG1 protein affects the reaction [the compound results in decreased cellular metabolic process]], in Human Umbilical Vein Endothelial Cells, Cell Line (PMID 35524977)
- rocaglaol analog promotes the reaction [the compound results in decreased cellular metabolic process], in Hep G2 Cells (PMID 19655762)
- rocaglaol promotes the reaction [the compound results in decreased cellular metabolic process], in Hep G2 Cells (PMID 19655762)
- [SB 203580 co-treated with the compound] results in decreased cellular metabolic process, in Stomach, Cell Line, Tumor (PMID 31843629)
- TDRG1 protein affects the reaction [the compound results in decreased cellular metabolic process], in Human Umbilical Vein Endothelial Cells, Cell Line (PMID 35524977)
- TGFB1 protein inhibits the reaction [the compound results in decreased cellular metabolic process], in MCF-7 Cells (PMID 26701723)
- TP53 protein affects the reaction [the compound results in decreased cellular metabolic process], in Myocytes, Cardiac, Cells, Cultured (PMID 39427782)
- TP53 protein mutant form inhibits the reaction [the compound results in decreased cellular metabolic process], in Liver, Cell Line, Tumor (PMID 31976328)
- TRPV2 protein promotes the reaction [[the compound co-treated with Cannabidiol] results in decreased cellular metabolic process], in Endometrium, Cell Line, Tumor (PMID 32751388)
- [U 0126 co-treated with the compound] results in decreased cellular metabolic process, in Stomach, Cell Line, Tumor (PMID 31843629)
- Ursolic Acid promotes the reaction [the compound results in decreased cellular metabolic process], in Ovary, Cell Line, Tumor (PMID 33009882)
- valspodar promotes the reaction [the compound results in decreased cellular metabolic process], in A549 Cells (PMID 35478211)
- verlukast promotes the reaction [the compound results in decreased cellular metabolic process], in A549 Cells (PMID 35478211)
- [voacamine results in increased susceptibility to the compound] which results in decreased cellular metabolic process, in Ovary, Cell Line, Tumor (PMID 34856211)
- [voacamine results in increased susceptibility to the compound] which results in decreased cellular metabolic process, in Colon, Cell Line, Tumor (PMID 34856211)
- WAY-262611 inhibits the reaction [[the compound co-treated with tanshinone] results in decreased cellular metabolic process], in MCF-7 Cells (PMID 32886829)
- [Wortmannin co-treated with the compound] results in decreased cellular metabolic process, in Stomach, Cell Line, Tumor (PMID 31843629)
- [XPC protein affects the susceptibility to the compound] which affects cellular metabolic process, in HCT116 Cells (PMID 36634904)
- ZH-2 compound promotes the reaction [the compound results in decreased cellular metabolic process], in MCF-7 Cells (PMID 26701723)
- ZH-2 compound promotes the reaction [the compound results in decreased cellular metabolic process], in Breast, Tumor Cells, Cultured (PMID 26701723)
- [ZH-2 compound results in increased susceptibility to the compound] which results in decreased cellular metabolic process, in MCF-7 Cells (PMID 26701723)
- [ZH-2 compound results in increased susceptibility to the compound] which results in decreased cellular metabolic process, in Breast, Tumor Cells, Cultured (PMID 26701723)
- the compound results in increased cellular response to chemical stress, in HeLa Cells, MDA-MB-231 Cells (PMID 28534845)
- benzyloxycarbonylleucyl-leucyl-leucine aldehyde inhibits the reaction [the compound results in increased cellular response to DNA damage stimulus], in Bone and Bones, Cell Line, Tumor (PMID 26317544)
- cibinetide inhibits the reaction [the compound results in increased cellular response to DNA damage stimulus], in Hep G2 Cells (PMID 32335150)
- cibinetide inhibits the reaction [the compound results in increased cellular response to DNA damage stimulus], in Gingiva, Fibroblasts, Cell Line (PMID 32335150)
- dimethyl sulfone promotes the reaction [the compound results in increased cellular response to DNA damage stimulus], in Endometrium, Cell Line, Tumor (PMID 32562081)
- the compound promotes the reaction [dimethyl sulfone results in increased cellular response to DNA damage stimulus], in Endometrium, Cell Line, Tumor (PMID 32562081)
- the compound results in increased cellular response to DNA damage stimulus, in Bone and Bones, Cell Line, Tumor (PMID 26317544)
- the compound results in increased cellular response to DNA damage stimulus, in Stomach, Cell Line, Tumor (PMID 30107152, 31207347)
- the compound results in increased cellular response to DNA damage stimulus, in Stomach, Cell Line (PMID 30107152)
- the compound results in increased cellular response to DNA damage stimulus, in Blood, Lymphocytes (PMID 31207347)
- the compound results in increased cellular response to DNA damage stimulus, in Breast, Cell Line, Tumor (PMID 30769864)
- the compound results in increased cellular response to DNA damage stimulus, in HeLa Cells (PMID 30769864)
- the compound results in increased cellular response to DNA damage stimulus, in Hep G2 Cells (PMID 32335150)
- the compound results in increased cellular response to DNA damage stimulus, in Gingiva, Fibroblasts, Cell Line (PMID 32335150)
- the compound results in increased cellular response to DNA damage stimulus, in Lymphocytes, Cells, Cultured (PMID 32107588)
- the compound results in increased cellular response to DNA damage stimulus, in Endometrium, Cell Line, Tumor (PMID 32562081)
- [the compound results in increased cellular response to DNA damage stimulus] which results in increased expression of H2AX protein, in Lymphocytes, Cells, Cultured (PMID 32107588)
- MDM2 mutant form promotes the reaction [the compound results in increased cellular response to DNA damage stimulus], in Bone and Bones, Cell Line, Tumor (PMID 26317544)
- myricetin inhibits the reaction [the compound results in increased cellular response to DNA damage stimulus], in Lymphocytes, Cells, Cultured (PMID 32107588)
- myricetin inhibits the reaction [[the compound results in increased cellular response to DNA damage stimulus] which results in increased expression of H2AX protein], in Lymphocytes, Cells, Cultured (PMID 32107588)
- SETD7 mutant form promotes the reaction [the compound results in increased cellular response to DNA damage stimulus], in Bone and Bones, Cell Line, Tumor (PMID 26317544)
- Decitabine affects the reaction [the compound affects the reaction [[Hydrogen Peroxide results in increased cellular response to hydrogen peroxide] which affects the expression of BIRC5 mRNA]], in Kidney, Cell Line, Tumor (PMID 26519223)
- Decitabine affects the reaction [the compound affects the reaction [[Hydrogen Peroxide results in increased cellular response to hydrogen peroxide] which results in decreased expression of HDAC1 protein]], in Kidney, Cell Line, Tumor (PMID 26519223)
- Decitabine affects the reaction [the compound affects the reaction [[Hydrogen Peroxide results in increased cellular response to hydrogen peroxide] which results in increased expression of ABCB1 mRNA]], in Kidney, Cell Line, Tumor (PMID 26519223)
- Decitabine affects the reaction [the compound affects the reaction [[Hydrogen Peroxide results in increased cellular response to hydrogen peroxide] which results in increased histone H3-K9 acetylation]], in Kidney, Cell Line, Tumor (PMID 26519223)
- Decitabine affects the reaction [[[Hydrogen Peroxide results in increased cellular response to hydrogen peroxide] which affects the susceptibility to the compound] which affects the expression of MBD4 mRNA], in Kidney, Cell Line, Tumor (PMID 26519223)
- [Decitabine co-treated with the compound] affects the reaction [[Hydrogen Peroxide results in increased cellular response to hydrogen peroxide] which results in increased histone H3-K14 acetylation], in Kidney, Cell Line, Tumor (PMID 26519223)
- the compound affects the reaction [[Hydrogen Peroxide results in increased cellular response to hydrogen peroxide] which affects the expression of BIRC5 mRNA], in Kidney, Cell Line, Tumor (PMID 26519223)
- the compound affects the reaction [[Hydrogen Peroxide results in increased cellular response to hydrogen peroxide] which results in decreased expression of HDAC1 protein], in Kidney, Cell Line, Tumor (PMID 26519223)
- the compound affects the reaction [[Hydrogen Peroxide results in increased cellular response to hydrogen peroxide] which results in decreased expression of MSH2 protein], in Kidney, Cell Line, Tumor (PMID 26519223)
- the compound affects the reaction [[Hydrogen Peroxide results in increased cellular response to hydrogen peroxide] which results in increased expression of ABCB1 mRNA], in Kidney, Cell Line, Tumor (PMID 26519223)
- the compound affects the reaction [[Hydrogen Peroxide results in increased cellular response to hydrogen peroxide] which results in increased expression of ABCB1 protein], in Kidney, Cell Line, Tumor (PMID 26519223)
- the compound affects the reaction [[Hydrogen Peroxide results in increased cellular response to hydrogen peroxide] which results in increased histone H3-K9 acetylation], in Kidney, Cell Line, Tumor (PMID 26519223)
- [Hydrogen Peroxide results in increased cellular response to hydrogen peroxide] affects the reaction [the compound results in decreased wound healing, spreading of cells], in Kidney, Cell Line, Tumor (PMID 26519223)
- [Hydrogen Peroxide results in increased cellular response to hydrogen peroxide] which affects the susceptibility to the compound, in Kidney, Cell Line, Tumor (PMID 26519223)
- [[Hydrogen Peroxide results in increased cellular response to hydrogen peroxide] which affects the susceptibility to the compound] which affects histone H3-K9 acetylation, in Kidney, Cell Line, Tumor (PMID 26519223)
- [[Hydrogen Peroxide results in increased cellular response to hydrogen peroxide] which affects the susceptibility to the compound] which affects the expression of ABCB1 mRNA, in Kidney, Cell Line, Tumor (PMID 26519223)
- [[Hydrogen Peroxide results in increased cellular response to hydrogen peroxide] which affects the susceptibility to the compound] which affects the expression of ABCB1 protein, in Kidney, Cell Line, Tumor (PMID 26519223)
- [[Hydrogen Peroxide results in increased cellular response to hydrogen peroxide] which affects the susceptibility to the compound] which affects the expression of ABCC2 mRNA, in Kidney, Cell Line, Tumor (PMID 26519223)
- [[Hydrogen Peroxide results in increased cellular response to hydrogen peroxide] which affects the susceptibility to the compound] which affects the expression of BIRC5 mRNA, in Kidney, Cell Line, Tumor (PMID 26519223)
- [[Hydrogen Peroxide results in increased cellular response to hydrogen peroxide] which affects the susceptibility to the compound] which affects the expression of BIRC5 protein, in Kidney, Cell Line, Tumor (PMID 26519223)
- [[Hydrogen Peroxide results in increased cellular response to hydrogen peroxide] which affects the susceptibility to the compound] which affects the expression of HDAC1 protein, in Kidney, Cell Line, Tumor (PMID 26519223)
- [[Hydrogen Peroxide results in increased cellular response to hydrogen peroxide] which affects the susceptibility to the compound] which affects the expression of MBD4 mRNA, in Kidney, Cell Line, Tumor (PMID 26519223)
- [[Hydrogen Peroxide results in increased cellular response to hydrogen peroxide] which affects the susceptibility to the compound] which affects the expression of MBD4 protein, in Kidney, Cell Line, Tumor (PMID 26519223)
- [[Hydrogen Peroxide results in increased cellular response to hydrogen peroxide] which affects the susceptibility to the compound] which affects the expression of MLH1 mRNA, in Kidney, Cell Line, Tumor (PMID 26519223)
- [[Hydrogen Peroxide results in increased cellular response to hydrogen peroxide] which affects the susceptibility to the compound] which affects the expression of MSH2 protein, in Kidney, Cell Line, Tumor (PMID 26519223)
- 1,2-Dihydroxybenzene-3,5-Disulfonic Acid Disodium Salt inhibits the reaction [the compound results in decreased cellular response to hydroperoxide], in Lung, Epithelial Cells, Cell Line, Tumor (PMID 26607004)
- 1,2-Dihydroxybenzene-3,5-Disulfonic Acid Disodium Salt inhibits the reaction [the compound results in decreased cellular response to hydroperoxide], in Hep G2 Cells (PMID 26607004)
- 1,2-Dihydroxybenzene-3,5-Disulfonic Acid Disodium Salt inhibits the reaction [[the compound results in decreased cellular response to hydroperoxide] which results in increased abundance of Peroxides], in Lung, Epithelial Cells, Cell Line, Tumor (PMID 26607004)
- 1,2-Dihydroxybenzene-3,5-Disulfonic Acid Disodium Salt inhibits the reaction [[the compound results in decreased cellular response to hydroperoxide] which results in increased abundance of Peroxides], in Hep G2 Cells (PMID 26607004)
- the compound results in decreased cellular response to hydroperoxide, in Lung, Epithelial Cells, Cell Line, Tumor (PMID 26607004)
- the compound results in decreased cellular response to hydroperoxide, in Hep G2 Cells (PMID 26607004)
- [the compound results in decreased cellular response to hydroperoxide] which results in increased abundance of Peroxides, in Lung, Epithelial Cells, Cell Line, Tumor (PMID 26607004)
- [the compound results in decreased cellular response to hydroperoxide] which results in increased abundance of Peroxides, in Hep G2 Cells (PMID 26607004)
- the compound results in increased cellular response to toxic substance, in Breast, Cell Line, Tumor (PMID 23466342)
- rubimaillin promotes the reaction [the compound results in increased cellular response to toxic substance], in Breast, Cell Line, Tumor (PMID 23466342)
- [Rosiglitazone results in increased cellular response to xenobiotic stimulus] which results in increased susceptibility to the compound, in Stomach, Cell Line, Tumor (PMID 27417252)
- 2-morpholin-4-yl-6-thianthren-1-yl-pyran-4-one inhibits the reaction [the compound results in increased cellular senescence], in HCT116 Cells (PMID 22927544)
- Acetylcysteine inhibits the reaction [the compound results in increased cellular senescence], in MCF-7 Cells (PMID 22927544)
- Acetylcysteine inhibits the reaction [the compound results in increased cellular senescence], in HCT116 Cells (PMID 22927544)
- ATG5 mutant form affects the reaction [the compound results in increased cellular senescence], in MCF-7 Cells (PMID 22927544)
- ATG7 mutant form affects the reaction [the compound results in increased cellular senescence], in MCF-7 Cells (PMID 22927544)
- Caffeine inhibits the reaction [the compound results in increased cellular senescence], in HCT116 Cells (PMID 22927544)
- CDKN1A mutant form inhibits the reaction [the compound results in increased cellular senescence], in MCF-7 Cells (PMID 22927544)
- CDKN1A mutant form inhibits the reaction [the compound results in increased cellular senescence], in HCT116 Cells (PMID 22927544)
- the compound results in increased cellular senescence, in MCF-7 Cells (PMID 22927544)
- the compound results in increased cellular senescence, in HCT116 Cells (PMID 22927544)
- Glutathione inhibits the reaction [the compound results in increased cellular senescence], in MCF-7 Cells (PMID 22927544)
- Glutathione inhibits the reaction [the compound results in increased cellular senescence], in HCT116 Cells (PMID 22927544)
- TP53 mutant form inhibits the reaction [the compound results in increased cellular senescence], in MCF-7 Cells (PMID 22927544)
- the compound affects centrosome duplication, in Prostate, Cell Line, Tumor (PMID 22785532)
- [[the compound results in increased negative regulation of mitotic cell cycle] which results in increased mitotic G2 phase] which affects centrosome duplication, in Prostate, Cell Line, Tumor (PMID 22785532)
- the compound results in increased cysteine-type endopeptidase activity, in Pluripotent Stem Cells, Myocytes, Cardiac, Cell Line (PMID 32185414)
- the compound results in decreased DNA biosynthetic process, in Pluripotent Stem Cells, Myocytes, Cardiac, Cell Line (PMID 32185414)
- the compound results in increased DNA catabolic process, in Hep G2 Cells (PMID 34806536)
- AHR protein affects the reaction [the compound results in increased DNA catabolic process, endonucleolytic], in Myocytes, Cardiac, Cells, Cultured (PMID 39427782)
- cibinetide inhibits the reaction [the compound results in increased DNA catabolic process, endonucleolytic], in Hep G2 Cells (PMID 32335150)
- cibinetide inhibits the reaction [the compound results in increased DNA catabolic process, endonucleolytic], in Gingiva, Fibroblasts, Cell Line (PMID 32335150)
- the compound results in increased DNA catabolic process, endonucleolytic, in Hep G2 Cells (PMID 32335150)
- the compound results in increased DNA catabolic process, endonucleolytic, in Gingiva, Fibroblasts, Cell Line (PMID 32335150)
- the compound results in increased DNA catabolic process, endonucleolytic, in HCT116 Cells (PMID 36634904)
- the compound results in increased DNA catabolic process, endonucleolytic, in Myocytes, Cardiac, Cells, Cultured (PMID 39427782)
- [the compound results in increased DNA catabolic process, endonucleolytic] which results in increased phosphorylation of CHEK2 protein, in HCT116 Cells (PMID 36634904)
- FOXO3 protein affects the reaction [the compound results in increased DNA catabolic process, endonucleolytic], in Myocytes, Cardiac, Cells, Cultured (PMID 39427782)
- GATA2 protein affects the reaction [the compound results in increased DNA catabolic process, endonucleolytic], in Myocytes, Cardiac, Cells, Cultured (PMID 39427782)
- NFE2L2 protein affects the reaction [the compound results in increased DNA catabolic process, endonucleolytic], in Myocytes, Cardiac, Cells, Cultured (PMID 39427782)
- the compound results in increased DNA metabolic process, in Breast, Cell Line, Tumor (PMID 25781201)
- the compound results in decreased DNA replication, in Bone and Bones, Cell Line, Tumor (PMID 25124555)
- SETD7 protein inhibits the reaction [the compound results in decreased DNA replication], in Bone and Bones, Cell Line, Tumor (PMID 25124555)
- [IC486241 co-treated with the compound] results in decreased double-strand break repair via nonhomologous end joining, in Breast, Cell Line, Tumor (PMID 21567185)
- [[Bortezomib co-treated with Chloroquine] results in increased doxorubicin transport] which results in increased import of the compound, in Breast, Cell Line, Tumor (PMID 30482226)
- [Elacridar affects doxorubicin transport] which affects the localization of the compound, in Trophoblasts, Cell Line, Tumor (PMID 20020937)
- [Lapatinib results in decreased doxorubicin transport] which results in increased susceptibility to the compound, in MCF-7 Cells (PMID 18829547)
- [valspodar affects doxorubicin transport] which affects the localization of the compound, in Trophoblasts, Cell Line, Tumor (PMID 20020937)
- [verlukast affects doxorubicin transport] which results in decreased export of and affects the localization of the compound, in Trophoblasts, Cell Line, Tumor (PMID 20020937)
- the compound affects endothelial tube formation, in Human Umbilical Vein Endothelial Cells, Cell Line (PMID 35524977)
- PRKAR2B protein inhibits the reaction [TDRG1 protein affects the reaction [the compound affects endothelial tube formation]], in Human Umbilical Vein Endothelial Cells, Cell Line (PMID 35524977)
- TDRG1 protein affects the reaction [the compound affects endothelial tube formation], in Human Umbilical Vein Endothelial Cells, Cell Line (PMID 35524977)
- the compound results in increased ferroptosis, in Myocytes, Cardiac, Hybrid Cells (PMID 34648132)
- KCNQ1OT1 protein promotes the reaction [the compound results in increased ferroptosis], in Myocytes, Cardiac, Hybrid Cells (PMID 34648132)
- METTL14 protein promotes the reaction [the compound results in increased ferroptosis], in Myocytes, Cardiac, Hybrid Cells (PMID 34648132)
- MIR7-1 mRNA inhibits the reaction [the compound results in increased ferroptosis], in Myocytes, Cardiac, Hybrid Cells (PMID 34648132)
- TFRC protein inhibits the reaction [MIR7-1 mRNA inhibits the reaction [the compound results in increased ferroptosis]], in Myocytes, Cardiac, Hybrid Cells (PMID 34648132)
- Deferoxamine inhibits the reaction [[the compound affects mitotic cell cycle] which affects G0 to G1 transition], in HCT116 Cells (PMID 34126102)
- dimethyl sulfone inhibits the reaction [[the compound affects mitotic cell cycle] which results in decreased G0 to G1 transition], in Endometrium, Cell Line, Tumor (PMID 32562081)
- [the compound affects mitotic cell cycle process] which results in increased G0 to G1 transition, in Thyroid Gland, Cell Line, Tumor (PMID 33331091)
- [the compound affects mitotic cell cycle] which results in decreased G0 to G1 transition, in Endometrium, Cell Line, Tumor (PMID 32562081)
- [the compound results in increased negative regulation of mitotic cell cycle] which results in increased G0 to G1 transition, in Stomach, Cell Line, Tumor (PMID 31207347)
- dimethyl sulfone inhibits the reaction [[the compound affects mitotic cell cycle] which results in increased G2/M transition of mitotic cell cycle], in Endometrium, Cell Line, Tumor (PMID 32562081)
- [the compound affects mitotic cell cycle process] which results in decreased G2/M transition of mitotic cell cycle, in Thyroid Gland, Cell Line, Tumor (PMID 33331091)
- [the compound affects mitotic cell cycle process] which results in increased G2/M transition of mitotic cell cycle, in Breast, Cell Line, Tumor (PMID 34719826)
- [the compound affects mitotic cell cycle process] which results in increased G2/M transition of mitotic cell cycle, in HT29 Cells (PMID 38423379)
- [the compound affects mitotic cell cycle] which results in increased G2/M transition of mitotic cell cycle, in Endometrium, Cell Line, Tumor (PMID 32562081)
- [[the compound co-treated with dimethyl sulfone] affects mitotic cell cycle] which results in decreased G2/M transition of mitotic cell cycle, in Endometrium, Cell Line, Tumor (PMID 32562081)
- [the compound results in increased negative regulation of mitotic cell cycle] which results in increased G2/M transition of mitotic cell cycle, in MCF-7 Cells (PMID 31207345)
- [the compound results in increased negative regulation of mitotic cell cycle] which results in increased G2/M transition of mitotic cell cycle, in Stomach, Cell Line, Tumor (PMID 31843629)
- Loperamide inhibits the reaction [[the compound affects mitotic cell cycle process] which results in increased G2/M transition of mitotic cell cycle], in Breast, Cell Line, Tumor (PMID 34719826)
- [[voacamine co-treated with the compound] affects mitotic cell cycle process] which results in increased G2/M transition of mitotic cell cycle, in Ovary, Cell Line, Tumor (PMID 34856211)
- the compound affects gene expression, in Blood Cells (PMID 29959987)
- 1,2-Dihydroxybenzene-3,5-Disulfonic Acid Disodium Salt inhibits the reaction [the compound results in increased glutathione metabolic process], in Lung, Epithelial Cells, Cell Line, Tumor (PMID 26607004)
- 1,2-Dihydroxybenzene-3,5-Disulfonic Acid Disodium Salt inhibits the reaction [the compound results in increased glutathione metabolic process], in Hep G2 Cells (PMID 26607004)
- 1,2-Dihydroxybenzene-3,5-Disulfonic Acid Disodium Salt inhibits the reaction [[the compound results in increased glutathione metabolic process] which results in decreased abundance of Glutathione], in Lung, Epithelial Cells, Cell Line, Tumor (PMID 26607004)
- 1,2-Dihydroxybenzene-3,5-Disulfonic Acid Disodium Salt inhibits the reaction [[the compound results in increased glutathione metabolic process] which results in decreased abundance of Glutathione], in Hep G2 Cells (PMID 26607004)
- 1,2-Dihydroxybenzene-3,5-Disulfonic Acid Disodium Salt inhibits the reaction [[the compound results in increased glutathione metabolic process] which results in increased abundance of Glutathione Disulfide], in Lung, Epithelial Cells, Cell Line, Tumor (PMID 26607004)
- 1,2-Dihydroxybenzene-3,5-Disulfonic Acid Disodium Salt inhibits the reaction [[the compound results in increased glutathione metabolic process] which results in increased abundance of Glutathione Disulfide], in Hep G2 Cells (PMID 26607004)
- the compound affects glutathione metabolic process, in Thyroid Gland, Cell Line, Tumor (PMID 33331091)
- [the compound affects glutathione metabolic process] which results in decreased abundance of Glutathione, in Thyroid Gland, Cell Line, Tumor (PMID 33331091)
- the compound results in increased glutathione metabolic process, in Lung, Epithelial Cells, Cell Line, Tumor (PMID 26607004)
- the compound results in increased glutathione metabolic process, in Hep G2 Cells (PMID 26607004)
- [the compound results in increased glutathione metabolic process] which results in decreased abundance of Glutathione, in Lung, Epithelial Cells, Cell Line, Tumor (PMID 26607004)
- [the compound results in increased glutathione metabolic process] which results in decreased abundance of Glutathione, in Hep G2 Cells (PMID 26607004)
- [the compound results in increased glutathione metabolic process] which results in increased abundance of Glutathione Disulfide, in Lung, Epithelial Cells, Cell Line, Tumor (PMID 26607004)
- [the compound results in increased glutathione metabolic process] which results in increased abundance of Glutathione Disulfide, in Hep G2 Cells (PMID 26607004)
- cibinetide inhibits the reaction [the compound results in decreased glutathione peroxidase activity], in Hep G2 Cells (PMID 32335150)
- cibinetide inhibits the reaction [the compound results in decreased glutathione peroxidase activity], in Gingiva, Fibroblasts, Cell Line (PMID 32335150)

Compound: Doxorubicin (MeSH D004317)
